UMP biosynthesis via salvage pathway in Sinorhizobium medicae (strain WSM419) (Ensifer medicae)

Class: Pyrimidine metabolism

Sub-pathway: UMP from uracil
Step 1 of 1: Uracil phosphoribosyltransferase, gene upp (Smed_3343), UniProt A6UET4, EC 2.4.2.9
  UMP + diphosphate = 5-phospho-alpha-D-ribose 1-diphosphate + uracil [RHEA:13017]
  Cofactors: Mg(2+)
  Regulation: Allosterically activated by GTP.
  Evidence for the pathway: by sequence model
